Causal activity model. Organism: Danio rerio.

1. activity of nfe2l2a [mutant phenotype: PMID 27102575]
   is causally upstream of or within regulation of cholangiocyte apoptotic process [mutant phenotype: PMID 27102575]

Gene products: nfe2l2a

Model: Regulation of liver toxicity enabled by nfe2l2a Drer